Pathway figure: How solid stress signal transduction via Akt pathway regulates GDF15 expression to induce pancreatic cancer cell migration
Paper: Solid stress-induced migration is mediated by GDF15 through Akt pathway activation in pancreatic cancer cells. Maria Kalli, et al. Sci Rep. 2019;9:978. PMC6353927, Figure 8
Text mining of the figure suggests these Homo sapiens genes: PIK3R6, AKT3, PIK3R5, AKT2, PIK3R4, AKT1, CREB1, GDF15, PIK3R3, PIK3CD, PIK3CG, PIK3CB, PIK3CA

Caption: Proposed mechanism of how solid stress signal transduction via Akt pathway regulates GDF15 expression to induce pancreatic cancer cell migration. The development of solid stress during the growth of several solid tumors, such as pancreatic cancer, activates Akt pathway which in turn phosphorylates CREB1. Subsequently, the activated CREB1 acts as transcription factor by a direct binding onto the promoter region of GDF15. GDF15 is then secreted and acts in an autocrine manner to promote pancreatic cancer cell migration.
